Enzyme class EC 4.7.1.-: Lyases > Carbon-phosphorus lyases > Carbon-phosphorus lyases

Members:

- EC 4.7.1.1: alpha-D-ribose 1-methylphosphonate 5-phosphate C-P-lyase. alpha-D-ribose 1-methylphosphonate 5-phosphate + AH2 + S-adenosyl-L-methionine = alpha-D-ribose 1,2-cyclic phosphate 5-phosphate + methane + 5'-deoxyadenosine + L-methionine + A + H(+)
